Candidate Homo sapiens genes, from OCR of the figure and alias matching: SIRT1, PTEN, CTNNB1

Caption: The illustration shows the proposed overall mechanism by which butyrate inhibited proliferation and induced apoptosis in hepatic cells.
Paper: Butyrate induces ROS-mediated apoptosis by modulating miR-22/SIRT-1 pathway in hepatic cancer cells. Kishor Pant, et al. Redox Biol. 2017 Aug;12:340-349. PMC5350572, Fig. 8
Pathway figure: Illustration shows the proposed overall mechanism by which butyrate inhibited proliferation and induced apoptosis in hepatic cells
